Organism: Pseudomonas entomophila (strain DSM 28517 / CCUG 61470 / CECT 7985 / L48)

Member: Ureidoglycolate lyase, gene allA (PSEEN1683), UniProt Q1ICT0, EC 4.3.2.3
  (S)-ureidoglycolate = urea + glyoxylate [RHEA:11304]
  Cofactors: Ni(2+)
  Function: Catalyzes the catabolism of the allantoin degradation intermediate (S)-ureidoglycolate, generating urea and glyoxylate. Involved in the utilization of allantoin as nitrogen source.
  Evidence for the pathway: by sequence model

Pathway: (S)-allantoin degradation (nitrogen metabolism) in Pseudomonas entomophila (strain DSM 28517 / CCUG 61470 / CECT 7985 / L48).
